# Zinc Transporter

Organism: Homo sapiens

## Transport
Zinc (II) ion: Extracellular Space => Cytosol; transporter in Cell Membrane
Selenite: Extracellular Space => Cytoplasm; transporter in Cell Membrane

## Subunits
Zinc transporter ZIP1 (SLC39A1, UniProt Q9NY26). Mediates zinc uptake. May function as a major endogenous zinc uptake transporter in many cells of the body. Responsible for the rapid uptake and accumulation of physiologically effective zinc in prostate cells.
Zinc transporter ZIP2 (SLC39A2, UniProt Q9NP94). Mediates zinc uptake. Zinc uptake may be mediated by a Zn(2+)-HCO(3)(-) symport mechanism and can function in the presence of albumin. May also transport other divalent cations. May be important in contact inhibition of normal epithelial cells and loss of its expression may play a role in tumorigenesis.
Zinc transporter ZIP3 (SLC39A3, UniProt Q9BRY0). Acts as a zinc-influx transporter (Potential).
Zinc transporter ZIP4 (SLC39A4, UniProt Q6P5W5). Plays an important role in cellular zinc homeostasis as a zinc transporter. Regulated in response to zinc availability (By similarity).
Zinc transporter ZIP5 (SLC39A5, UniProt Q6ZMH5). May play a role in polarized cells by carrying out serosal-to-mucosal zinc transport. Seems to play a central role in controlling organismal zinc status (By similarity).
Zinc transporter ZIP8 (SLC39A8, UniProt Q9C0K1). Acts as a zinc-influx transporter.
Zinc transporter ZIP10 (SLC39A10, UniProt Q9ULF5). May act as a zinc-influx transporter.
Zinc transporter ZIP14 (SLC39A14, UniProt Q15043). May mediate cellular uptake of nontransferrin-bound iron (By similarity). Broad-scope metal ion transporter with a preference for zinc uptake.